MNXR187634: reaction in the MetaNetX namespace

Reaction: L-Arabinans = 1-5-L-Arabinooligosaccharides
Not balanced or not checked.

The same reaction in each source database:
- ModelSEED rxn47786: L-Arabinans = 1-5-L-Arabinooligosaccharides
